MNXR121206: N-terminal methionine N(alpha)-acetyltransferase NatC

Reaction: acetyl-CoA (MNXM1104266) + N-terminal L-methionyl-L-leucyl residue (MNXM163488) = N-terminal N(alpha)-acetyl-L-methionyl-L-leucine residue (MNXM163504) + CoA (MNXM727276)
Not balanced or not checked.
Compounds:
- acetyl-CoA (MNXM1104266; chebi:57288), C23H34N7O17P3S, charge -4, SMILES CC(=O)SCCNC(=O)CCNC(=O)[C@H](O)C(C)(C)COP(=O)([O-])OP(=O)([O-])OC[C@H]1O[C@@H](N2C=NC3=C2N=CN=C3N)[C@H](O)[C@@H]1OP(=O)([O-])[O-]
- N-terminal L-methionyl-L-leucyl residue (MNXM163488; chebi:133377), C11H22N2O2S*, charge 1, SMILES [*]C(=O)[C@H](CC(C)C)NC(=O)[C@@H]([NH3+])CCSC
- N-terminal N(alpha)-acetyl-L-methionyl-L-leucine residue (MNXM163504; chebi:133378), C13H23N2O3S*, charge 0, SMILES [*]C(=O)[C@H](CC(C)C)NC(=O)[C@H](CCSC)NC(C)=O
- CoA (MNXM727276; chebi:57287), C21H32N7O16P3S, charge -4, SMILES CC(C)(COP(=O)([O-])OP(=O)([O-])OC[C@H]1O[C@@H](N2C=NC3=C2N=CN=C3N)[C@H](O)[C@@H]1OP(=O)([O-])[O-])[C@@H](O)C(=O)NCCC(=O)NCCS
EC numbers: 2.3.1.256 (N-terminal methionine N(alpha)-acetyltransferase NatC); 2.3.1.258 (N-terminal methionine N(alpha)-acetyltransferase NatE)

The same reaction in each source database:
- MetaCyc RXN-17854: acetyl-CoA + an N-terminal-L-methionyl-L-leucyl-[protein] => an N-terminal Nalpha-acetyl-L-methionyl-L-leucyl-[protein] + coenzyme A + H+
